Organism: Homo sapiens

Regulation collected from pathway and interaction resources:
1. hsa-miR-191 targets the mRNA of [this gene product] [miRTarBase; PMID 21947487]
2. hsa-miR-24-3p targets the mRNA of [this gene product] [miRTarBase; PMID 23884416]

Intercellular roles and location: intracellular, transmembrane, transmembrane predicted

Target: NDST1
Identifier: P52848
Protein name: Bifunctional heparan sulfate N-deacetylase/N-sulfotransferase 1